GM-CSF in regulating metabolism and mitochondrial functions critical to macrophage proliferation
Role of GM-CSF in regulating metabolism and mitochondrial functions critical to macrophage proliferation. Matthew Wessendarp, et al. Mitochondrion. ;62:85-101. PMC9573767, F10

GM-CSF is important for mitochondrial turnover, integrity and functions as well as various cellular cytosolic pathways which are relevant to alveolar macrophage self-renewal. Disruption of GM-CSF signaling in macrophages results in decreased glycolysis, TCA cycle activity, oxidative phosphorylation, ATP production, amino acid and nucleotide precursor synthesis. In addition, fatty acid oxidation is completely abolished due to the downregulation of the mitochondrial enzymes (CPT-1 and CPT-2) responsible for transporting long-chain fatty acids from cytosol to mitochondria for oxidation. Abbreviations: CD36, cluster of differentiation 36; RPI, ribose 5-phosphate isomerase; ROS, reactive oxygen species; CoA-SH, coenzyme A; ATP, adenosine triphosphate; AMP, adenosine monophosphate; PPi, inorganic pyrophosphate; FA-CoA, fatty-acyl CoA; FA-carnitine, Fatty acyl carnitine; CPT-1, Carnitine palmitoyl transferase 1; CPT-2, Carnitine palmitoyl transferase 2; CAT, Carnitine acyl CoA carnitine translocase; H2O, water; FAD+, Flavin adenine dinucleotide; FADH2, Flavin adenine dinucleotide reduced; NAD+, nicotinamide adenine dinucleotide; NADH, nicotinamide adenine dinucleotide reduced; H+, hydrogen ion; ETC/OxPhos, electron transport chain/oxidative phosphorylation; LDH, Lactate dehydrogenase; Glut-1, glucose transporter-1. Green vertical arrows indicate increases in pathway/gene expression and/or metabolites and red vertical arrows indicate decreases. Red X indicate that the FA-β-oxidation pathway is undetectable.

Candidate Mus musculus genes, from OCR of the figure and alias matching: fa, H20, Cd36, Cpt2, Cat
